Automatic matches of the figure's words to Homo sapiens gene names (unchecked): PIK3CA, PIK3CB, PIK3CD, PIK3CG, PIK3R3, PIK3R4, PIK3R5, PIK3R6, PIK3R1, PIK3R2, AKT1, AKT2, AKT3, NOS3, ENO4, SGCB, GUCY1A2, GUCY1A1, GUCY1B1, GUCY1B2, ITPR1, ITPR3, MTG1, HSPG2, PLCE1, PLCZ1, PLCB1, PLCB2, PLCB3, PLCB4, PLCD1, PLCD3, PLCD4, PLCG1, PLCG2, CSN3, KY, GEM, KIR3DL1

Caption: Schematic diagram of vasodilation induced by BSO. Steps 1 to 5 represent the signaling pathway through which BSO affects vascular relaxation. BSO induces vasorelaxation via endothelium-dependent signaling; its mechanisms are related to the activation of the PI3K-Akt-eNOS-NO signaling pathways in the endothelial cells and the activation of the NO-sGC-cGMP-K+ channel signaling pathways in the vascular smooth muscle cells. In addition, SOCE-eNOS pathways and the inhibition of Ca2+ mobilization from intracellular stores are associated with BSO-induced vasorelaxation
Paper: Vasodilatory Effect of n-Butanol Extract from Sanguisorba officinalis L. and Its Mechanism. Hangyu Jin, et al. Plants (Basel). 2025 Apr;14(7). PMC11990851, F7
Pathway figure: Vasodilation induced by BSO
